RPS9: innate immunity interactions
Curated in InnateDB. Organism: Homo sapiens.

- APP physically associates with RPS9 (physical association). protein array, PMID 21832049
- RPS9 physically associates with STAT3 (physical association). coimmunoprecipitation, epithelial cell, embryonic kidney cell line, PMID 21988832